# Short bowel syndrome
KEGG disease H01469
Category: Digestive system disease

Short bowel syndrome (SBS), also called short gut syndrome or simply short gut, is a malabsorption disorder. It typically occurs in people who lost at least half of their small intestine due to surgical resection for various disorders, including Crohn's disease, volvulus, cancer, or significant damage (injury, trauma). In infants, necrotizing enterocolitis is the most common cause for surgical resection of the small intestines. Patients usually experience symptoms that include abdominal pain, diarrhea. The main treatment is nutritional support such as oral rehydration, parenteral nutrition, enteral nutrition, vitamin and mineral supplements, and special diet. Currently, a recombinant analog of human glucagon-like peptide-2 (GLP-2) teduglutide associated with the treatment for SBS has been reported to improve intestinal absorption.

Drugs
- Teduglutide

Subgroups
- Congenital small bowel syndrome

Classification
- Human diseases in ICD-11 classification > 19 Certain conditions originating in the perinatal period > Digestive system disorders of fetus or newborn > KB89  Neonatal malabsorption syndromes

Cross-references
- ICD-11: KB89.1
- MeSH: D012778

References
- Jeppesen PB. Spectrum of short bowel syndrome in adults: intestinal insufficiency to intestinal failure. JPEN J Parenter Enteral Nutr 38:8S-13S (2014) doi:10.1177/0148607114520994
- Wall EA. An overview of short bowel syndrome management: adherence, adaptation, and practical recommendations. J Acad Nutr Diet 113:1200-8 (2013) doi:10.1016/j.jand.2013.05.001
